trans-2-C14-CoA (cpd16832) in ModelSEED biochemistry

Formed in:
- trans-3-C14-CoA <=> trans-2-C14-CoA (rxn12887)
- O2 + Myristoyl-CoA <=> H2O2 + trans-2-C14-CoA (rxn13064)
- NADPH + H+ + trans-2,4-C14-CoA <=> NADP + trans-2-C14-CoA (rxn13092)
- 3-hydroxy-C14-CoA <=> trans-2-C14-CoA (rxn13163)
Consumed in:
- H2O + trans-2-C14-CoA <=> 3-hydroxy-C14-CoA (rxn12959)
- NADPH + H+ + trans-2-C14-CoA <=> NADP + Myristoyl-CoA (rxn13099)